1-Methyl-3-isobutylxanthine (part 12 of 34)
Homo sapiens, Comparative Toxicogenomics Database, MeSH D015056

- [INS protein co-treated with Dexamethasone co-treated with 1-Methyl-3-isobutylxanthine co-treated with Indomethacin co-treated with bisphenol F] affects the expression of GAS6 mRNA (PMID 28628672)
- [INS protein co-treated with Dexamethasone co-treated with 1-Methyl-3-isobutylxanthine co-treated with Indomethacin co-treated with bisphenol F] results in decreased expression of GBA2 mRNA (PMID 28628672)
- [INS protein co-treated with Dexamethasone co-treated with 1-Methyl-3-isobutylxanthine co-treated with Indomethacin co-treated with bisphenol A] results in increased expression of GBP6 mRNA (PMID 28628672)
- [INS protein co-treated with Dexamethasone co-treated with 1-Methyl-3-isobutylxanthine co-treated with Indomethacin co-treated with bisphenol F] results in increased expression of GBP6 mRNA (PMID 28628672)
- [INS protein co-treated with Dexamethasone co-treated with 1-Methyl-3-isobutylxanthine co-treated with Indomethacin co-treated with bisphenol A] results in increased expression of GCOM1 mRNA (PMID 28628672)
- [INS protein co-treated with Dexamethasone co-treated with 1-Methyl-3-isobutylxanthine co-treated with Indomethacin co-treated with bisphenol F] results in increased expression of GCOM1 mRNA (PMID 28628672)
- [INS protein co-treated with Dexamethasone co-treated with 1-Methyl-3-isobutylxanthine co-treated with Indomethacin co-treated with bisphenol S] results in increased expression of GDF15 mRNA (PMID 28628672)
- [INS protein co-treated with Dexamethasone co-treated with 1-Methyl-3-isobutylxanthine co-treated with Indomethacin] results in decreased expression of GDF15 mRNA (PMID 28628672)
- [INS protein co-treated with Dexamethasone co-treated with 1-Methyl-3-isobutylxanthine co-treated with Indomethacin co-treated with bisphenol A] results in increased expression of GEM mRNA (PMID 28628672)
- [INS protein co-treated with Dexamethasone co-treated with 1-Methyl-3-isobutylxanthine co-treated with Indomethacin co-treated with bisphenol F] results in increased expression of GEM mRNA (PMID 28628672)
- [INS protein co-treated with Dexamethasone co-treated with 1-Methyl-3-isobutylxanthine co-treated with Indomethacin co-treated with bisphenol S] results in increased expression of GEM mRNA (PMID 28628672)
- [INS protein co-treated with Dexamethasone co-treated with 1-Methyl-3-isobutylxanthine co-treated with Indomethacin co-treated with bisphenol F] results in decreased expression of GEMIN5 mRNA (PMID 28628672)
- [INS protein co-treated with Dexamethasone co-treated with 1-Methyl-3-isobutylxanthine co-treated with Indomethacin co-treated with bisphenol S] results in decreased expression of GEMIN5 mRNA (PMID 28628672)
- [INS protein co-treated with Dexamethasone co-treated with 1-Methyl-3-isobutylxanthine co-treated with Indomethacin co-treated with bisphenol A] results in increased expression of GEMIN8 mRNA (PMID 28628672)
- [INS protein co-treated with Dexamethasone co-treated with 1-Methyl-3-isobutylxanthine co-treated with Indomethacin co-treated with bisphenol S] results in increased expression of GEMIN8 mRNA (PMID 28628672)
- [INS protein co-treated with Dexamethasone co-treated with 1-Methyl-3-isobutylxanthine co-treated with Indomethacin co-treated with bisphenol A] results in increased expression of GET1 mRNA (PMID 28628672)
- [INS protein co-treated with Dexamethasone co-treated with 1-Methyl-3-isobutylxanthine co-treated with Indomethacin co-treated with bisphenol F] results in decreased expression of GFOD1 mRNA (PMID 28628672)
- [INS protein co-treated with Dexamethasone co-treated with 1-Methyl-3-isobutylxanthine co-treated with Indomethacin co-treated with bisphenol F] results in decreased expression of GFPT2 mRNA (PMID 28628672)
- [INS protein co-treated with Dexamethasone co-treated with 1-Methyl-3-isobutylxanthine co-treated with Indomethacin co-treated with bisphenol S] results in decreased expression of GFPT2 mRNA (PMID 28628672)
- [INS protein co-treated with Dexamethasone co-treated with 1-Methyl-3-isobutylxanthine co-treated with Indomethacin co-treated with bisphenol S] results in decreased expression of GGA1 mRNA (PMID 28628672)
- [INS protein co-treated with Dexamethasone co-treated with 1-Methyl-3-isobutylxanthine co-treated with Indomethacin co-treated with bisphenol F] results in decreased expression of GGACT mRNA (PMID 28628672)
- [INS protein co-treated with Dexamethasone co-treated with 1-Methyl-3-isobutylxanthine co-treated with Indomethacin co-treated with bisphenol A] results in increased expression of GGT7 mRNA (PMID 28628672)
- [INS protein co-treated with Dexamethasone co-treated with 1-Methyl-3-isobutylxanthine co-treated with Indomethacin co-treated with bisphenol S] results in decreased expression of GGT7 mRNA (PMID 28628672)
- [INS protein co-treated with Dexamethasone co-treated with 1-Methyl-3-isobutylxanthine co-treated with Indomethacin co-treated with bisphenol A] results in increased expression of GHDC mRNA (PMID 28628672)
- [INS protein co-treated with Dexamethasone co-treated with 1-Methyl-3-isobutylxanthine co-treated with Indomethacin co-treated with bisphenol F] results in increased expression of GHDC mRNA (PMID 28628672)
- [INS protein co-treated with Dexamethasone co-treated with 1-Methyl-3-isobutylxanthine co-treated with Indomethacin co-treated with bisphenol S] results in increased expression of GHDC mRNA (PMID 28628672)
- [INS protein co-treated with Dexamethasone co-treated with 1-Methyl-3-isobutylxanthine co-treated with Indomethacin] results in increased expression of GHR mRNA (PMID 28628672)
- [INS protein co-treated with Dexamethasone co-treated with 1-Methyl-3-isobutylxanthine co-treated with Indomethacin co-treated with bisphenol A] results in decreased expression of GINS2 mRNA (PMID 28628672)
- [INS protein co-treated with Dexamethasone co-treated with 1-Methyl-3-isobutylxanthine co-treated with Indomethacin co-treated with bisphenol S] results in increased expression of GK mRNA (PMID 28628672)
- [INS protein co-treated with Dexamethasone co-treated with 1-Methyl-3-isobutylxanthine co-treated with Indomethacin co-treated with bisphenol S] results in increased expression of GKAP1 mRNA (PMID 28628672)
- [INS protein co-treated with Dexamethasone co-treated with 1-Methyl-3-isobutylxanthine co-treated with Indomethacin co-treated with bisphenol A] results in increased expression of GLIPR1L2 mRNA (PMID 28628672)
- [INS protein co-treated with Dexamethasone co-treated with 1-Methyl-3-isobutylxanthine co-treated with Indomethacin co-treated with bisphenol F] results in increased expression of GLIPR1L2 mRNA (PMID 28628672)
- [INS protein co-treated with Dexamethasone co-treated with 1-Methyl-3-isobutylxanthine co-treated with Indomethacin co-treated with bisphenol S] results in increased expression of GLOD4 mRNA (PMID 28628672)
- [INS protein co-treated with Dexamethasone co-treated with 1-Methyl-3-isobutylxanthine co-treated with Indomethacin co-treated with bisphenol A] results in increased expression of GLP2R mRNA (PMID 28628672)
- [INS protein co-treated with Dexamethasone co-treated with 1-Methyl-3-isobutylxanthine co-treated with Indomethacin co-treated with bisphenol A] results in decreased expression of GLRXP3 mRNA (PMID 28628672)
- [INS protein co-treated with Dexamethasone co-treated with 1-Methyl-3-isobutylxanthine co-treated with Indomethacin] results in increased expression of GLUL mRNA (PMID 28628672)
- [INS protein co-treated with Dexamethasone co-treated with 1-Methyl-3-isobutylxanthine co-treated with Indomethacin co-treated with bisphenol S] results in decreased expression of GMPPB mRNA (PMID 28628672)
- [INS protein co-treated with Dexamethasone co-treated with 1-Methyl-3-isobutylxanthine co-treated with Indomethacin co-treated with bisphenol A] results in increased expression of GMPR2 mRNA (PMID 28628672)
- [INS protein co-treated with Dexamethasone co-treated with 1-Methyl-3-isobutylxanthine co-treated with Indomethacin co-treated with bisphenol F] results in decreased expression of GNA12 mRNA (PMID 28628672)
- [INS protein co-treated with Dexamethasone co-treated with 1-Methyl-3-isobutylxanthine co-treated with Indomethacin co-treated with bisphenol S] results in decreased expression of GNB1L mRNA (PMID 28628672)
- [INS protein co-treated with Dexamethasone co-treated with 1-Methyl-3-isobutylxanthine co-treated with Indomethacin co-treated with bisphenol A] results in decreased expression of GNG11 mRNA (PMID 28628672)
- [INS protein co-treated with Dexamethasone co-treated with 1-Methyl-3-isobutylxanthine co-treated with Indomethacin co-treated with bisphenol S] results in increased expression of GNG5 mRNA (PMID 28628672)
- [INS protein co-treated with Dexamethasone co-treated with 1-Methyl-3-isobutylxanthine co-treated with Indomethacin co-treated with bisphenol F] results in increased expression of GNL3L mRNA (PMID 28628672)
- [INS protein co-treated with Dexamethasone co-treated with 1-Methyl-3-isobutylxanthine co-treated with Indomethacin co-treated with bisphenol S] results in decreased expression of GNL3L mRNA (PMID 28628672)
- [INS protein co-treated with Dexamethasone co-treated with 1-Methyl-3-isobutylxanthine co-treated with Indomethacin co-treated with bisphenol F] results in decreased expression of GNPDA1 mRNA (PMID 28628672)
- [INS protein co-treated with Dexamethasone co-treated with 1-Methyl-3-isobutylxanthine co-treated with Indomethacin co-treated with bisphenol F] results in increased expression of GNPTAB mRNA (PMID 28628672)
- [INS protein co-treated with Dexamethasone co-treated with 1-Methyl-3-isobutylxanthine co-treated with Indomethacin co-treated with bisphenol S] results in decreased expression of GOLGA2P2Y mRNA (PMID 28628672)
- [INS protein co-treated with Dexamethasone co-treated with 1-Methyl-3-isobutylxanthine co-treated with Indomethacin co-treated with bisphenol F] results in decreased expression of GOLGA2P5 mRNA (PMID 28628672)
- [INS protein co-treated with Dexamethasone co-treated with 1-Methyl-3-isobutylxanthine co-treated with Indomethacin co-treated with bisphenol S] results in decreased expression of GOLGA2P5 mRNA (PMID 28628672)
- [INS protein co-treated with Dexamethasone co-treated with 1-Methyl-3-isobutylxanthine co-treated with Indomethacin co-treated with bisphenol A] results in decreased expression of GOLGA6L5P mRNA (PMID 28628672)
- [INS protein co-treated with Dexamethasone co-treated with 1-Methyl-3-isobutylxanthine co-treated with Indomethacin co-treated with bisphenol F] results in decreased expression of GOLGA6L5P mRNA (PMID 28628672)
- [INS protein co-treated with Dexamethasone co-treated with 1-Methyl-3-isobutylxanthine co-treated with Indomethacin co-treated with bisphenol S] results in decreased expression of GOLGA6L5P mRNA (PMID 28628672)
- [INS protein co-treated with Dexamethasone co-treated with 1-Methyl-3-isobutylxanthine co-treated with Indomethacin co-treated with bisphenol A] results in decreased expression of GOLGA6L9 mRNA (PMID 28628672)
- [INS protein co-treated with Dexamethasone co-treated with 1-Methyl-3-isobutylxanthine co-treated with Indomethacin co-treated with bisphenol F] results in decreased expression of GOLGA6L9 mRNA (PMID 28628672)
- [INS protein co-treated with Dexamethasone co-treated with 1-Methyl-3-isobutylxanthine co-treated with Indomethacin co-treated with bisphenol S] results in decreased expression of GOLGA6L9 mRNA (PMID 28628672)
- [INS protein co-treated with Dexamethasone co-treated with 1-Methyl-3-isobutylxanthine co-treated with Indomethacin co-treated with bisphenol A] results in increased expression of GOLGA7 mRNA (PMID 28628672)
- [INS protein co-treated with Dexamethasone co-treated with 1-Methyl-3-isobutylxanthine co-treated with Indomethacin co-treated with bisphenol A] results in decreased expression of GOLGA8A mRNA (PMID 28628672)
- [INS protein co-treated with Dexamethasone co-treated with 1-Methyl-3-isobutylxanthine co-treated with Indomethacin co-treated with bisphenol F] results in decreased expression of GOLGA8A mRNA (PMID 28628672)
- [INS protein co-treated with Dexamethasone co-treated with 1-Methyl-3-isobutylxanthine co-treated with Indomethacin co-treated with bisphenol S] results in decreased expression of GOLGA8EP mRNA (PMID 28628672)
- [INS protein co-treated with Dexamethasone co-treated with 1-Methyl-3-isobutylxanthine co-treated with Indomethacin co-treated with bisphenol S] results in decreased expression of GOLGA8IP mRNA (PMID 28628672)
- [INS protein co-treated with Dexamethasone co-treated with 1-Methyl-3-isobutylxanthine co-treated with Indomethacin co-treated with bisphenol F] results in increased expression of GOLIM4 mRNA (PMID 28628672)
- [INS protein co-treated with Dexamethasone co-treated with 1-Methyl-3-isobutylxanthine co-treated with Indomethacin co-treated with bisphenol F] results in decreased expression of GOLM1 mRNA (PMID 28628672)
- [INS protein co-treated with Dexamethasone co-treated with 1-Methyl-3-isobutylxanthine co-treated with Indomethacin co-treated with bisphenol F] results in increased expression of GOLPH3L mRNA (PMID 28628672)
- [INS protein co-treated with Dexamethasone co-treated with 1-Methyl-3-isobutylxanthine co-treated with Indomethacin co-treated with bisphenol F] results in decreased expression of GORASP1 mRNA (PMID 28628672)
- [INS protein co-treated with Dexamethasone co-treated with 1-Methyl-3-isobutylxanthine co-treated with Indomethacin co-treated with bisphenol A] results in decreased expression of GOT1 mRNA (PMID 28628672)
- [INS protein co-treated with Dexamethasone co-treated with 1-Methyl-3-isobutylxanthine co-treated with Indomethacin co-treated with bisphenol A] results in decreased expression of GPALPP1 mRNA (PMID 28628672)
- [INS protein co-treated with Dexamethasone co-treated with 1-Methyl-3-isobutylxanthine co-treated with Indomethacin co-treated with bisphenol S] results in decreased expression of GPALPP1 mRNA (PMID 28628672)
- [INS protein co-treated with Dexamethasone co-treated with 1-Methyl-3-isobutylxanthine co-treated with Indomethacin] results in increased expression of GPAM mRNA (PMID 28628672)
- [INS protein co-treated with Dexamethasone co-treated with 1-Methyl-3-isobutylxanthine co-treated with Indomethacin co-treated with bisphenol F] results in increased expression of GPAT4 mRNA (PMID 28628672)
- [INS protein co-treated with Dexamethasone co-treated with 1-Methyl-3-isobutylxanthine co-treated with Indomethacin co-treated with bisphenol F] affects the expression of GPATCH11 mRNA (PMID 28628672)
- [INS protein co-treated with Dexamethasone co-treated with 1-Methyl-3-isobutylxanthine co-treated with Indomethacin co-treated with bisphenol S] results in decreased expression of GPATCH11 mRNA (PMID 28628672)
- [INS protein co-treated with Dexamethasone co-treated with 1-Methyl-3-isobutylxanthine co-treated with Indomethacin co-treated with bisphenol S] results in increased expression of GPATCH8 mRNA (PMID 28628672)
- [INS protein co-treated with Dexamethasone co-treated with 1-Methyl-3-isobutylxanthine co-treated with Indomethacin co-treated with bisphenol A] results in increased expression of GPBAR1 mRNA (PMID 28628672)
- [INS protein co-treated with Dexamethasone co-treated with 1-Methyl-3-isobutylxanthine co-treated with Indomethacin co-treated with bisphenol F] results in increased expression of GPBAR1 mRNA (PMID 28628672)
- [INS protein co-treated with Dexamethasone co-treated with 1-Methyl-3-isobutylxanthine co-treated with Indomethacin] results in increased expression of GPBAR1 mRNA (PMID 28628672)
- [INS protein co-treated with Dexamethasone co-treated with 1-Methyl-3-isobutylxanthine co-treated with Indomethacin co-treated with bisphenol A] results in decreased expression of GPCPD1 mRNA (PMID 28628672)
- [INS protein co-treated with Dexamethasone co-treated with 1-Methyl-3-isobutylxanthine co-treated with Indomethacin] results in increased expression of GPD1 mRNA (PMID 28628672)
- [INS protein co-treated with Dexamethasone co-treated with 1-Methyl-3-isobutylxanthine co-treated with Indomethacin co-treated with bisphenol A] results in increased expression of GPD1L mRNA (PMID 28628672)
- [INS protein co-treated with Dexamethasone co-treated with 1-Methyl-3-isobutylxanthine co-treated with Indomethacin co-treated with bisphenol F] results in increased expression of GPD1L mRNA (PMID 28628672)
- [INS protein co-treated with Dexamethasone co-treated with 1-Methyl-3-isobutylxanthine co-treated with Indomethacin] results in increased expression of GPM6B mRNA (PMID 28628672)
- [INS protein co-treated with Dexamethasone co-treated with 1-Methyl-3-isobutylxanthine co-treated with Indomethacin co-treated with bisphenol S] results in increased expression of GPNMB mRNA (PMID 28628672)
- [INS protein co-treated with Dexamethasone co-treated with 1-Methyl-3-isobutylxanthine co-treated with Indomethacin co-treated with bisphenol F] results in increased expression of GPR108 mRNA (PMID 28628672)
- [INS protein co-treated with Dexamethasone co-treated with 1-Methyl-3-isobutylxanthine co-treated with Indomethacin co-treated with bisphenol A] results in decreased expression of GPR135 mRNA (PMID 28628672)
- [INS protein co-treated with Dexamethasone co-treated with 1-Methyl-3-isobutylxanthine co-treated with Indomethacin co-treated with bisphenol F] results in decreased expression of GPR135 mRNA (PMID 28628672)
- [INS protein co-treated with Dexamethasone co-treated with 1-Methyl-3-isobutylxanthine co-treated with Indomethacin co-treated with bisphenol S] results in decreased expression of GPR135 mRNA (PMID 28628672)
- [INS protein co-treated with Dexamethasone co-treated with 1-Methyl-3-isobutylxanthine co-treated with Indomethacin co-treated with bisphenol A] results in increased expression of GPR155 mRNA (PMID 28628672)
- [INS protein co-treated with Dexamethasone co-treated with 1-Methyl-3-isobutylxanthine co-treated with Indomethacin co-treated with bisphenol A] results in decreased expression of GPR32 mRNA (PMID 28628672)
- [INS protein co-treated with Dexamethasone co-treated with 1-Methyl-3-isobutylxanthine co-treated with Indomethacin co-treated with bisphenol A] results in increased expression of GPRC5D mRNA (PMID 28628672)
- [INS protein co-treated with Dexamethasone co-treated with 1-Methyl-3-isobutylxanthine co-treated with Indomethacin co-treated with bisphenol A] results in increased expression of GPX3 mRNA (PMID 28628672)
- [INS protein co-treated with Dexamethasone co-treated with 1-Methyl-3-isobutylxanthine co-treated with Indomethacin co-treated with bisphenol F] results in increased expression of GPX3 mRNA (PMID 28628672)
- [INS protein co-treated with Dexamethasone co-treated with 1-Methyl-3-isobutylxanthine co-treated with Indomethacin] results in increased expression of GPX3 mRNA (PMID 28628672)
- [INS protein co-treated with Dexamethasone co-treated with 1-Methyl-3-isobutylxanthine co-treated with Indomethacin co-treated with bisphenol F] results in increased expression of GRAMD2B mRNA (PMID 28628672)
- [INS protein co-treated with Dexamethasone co-treated with 1-Methyl-3-isobutylxanthine co-treated with Indomethacin co-treated with bisphenol A] results in increased expression of GRB14 mRNA (PMID 28628672)
- [INS protein co-treated with Dexamethasone co-treated with 1-Methyl-3-isobutylxanthine co-treated with Indomethacin] results in decreased expression of GREM1 mRNA (PMID 28628672)
- [INS protein co-treated with Dexamethasone co-treated with 1-Methyl-3-isobutylxanthine co-treated with Indomethacin] results in decreased expression of GREM2 mRNA (PMID 28628672)
- [INS protein co-treated with Dexamethasone co-treated with 1-Methyl-3-isobutylxanthine co-treated with Indomethacin co-treated with bisphenol F] results in increased expression of GRINA mRNA (PMID 28628672)
- [INS protein co-treated with Dexamethasone co-treated with 1-Methyl-3-isobutylxanthine co-treated with Indomethacin co-treated with bisphenol A] results in decreased expression of GRIPAP1 mRNA (PMID 28628672)
- [INS protein co-treated with Dexamethasone co-treated with 1-Methyl-3-isobutylxanthine co-treated with Indomethacin co-treated with bisphenol A] results in increased expression of GRK5 mRNA (PMID 28628672)
- [INS protein co-treated with Dexamethasone co-treated with 1-Methyl-3-isobutylxanthine co-treated with Indomethacin co-treated with bisphenol F] results in increased expression of GRK5 mRNA (PMID 28628672)
- [INS protein co-treated with Dexamethasone co-treated with 1-Methyl-3-isobutylxanthine co-treated with Indomethacin co-treated with bisphenol S] results in increased expression of GRK5 mRNA (PMID 28628672)
- [INS protein co-treated with Dexamethasone co-treated with 1-Methyl-3-isobutylxanthine co-treated with Indomethacin co-treated with bisphenol F] results in increased expression of GSK3A mRNA (PMID 28628672)
- [INS protein co-treated with Dexamethasone co-treated with 1-Methyl-3-isobutylxanthine co-treated with Indomethacin co-treated with bisphenol A] results in increased expression of GSN mRNA (PMID 28628672)
- [INS protein co-treated with Dexamethasone co-treated with 1-Methyl-3-isobutylxanthine co-treated with Indomethacin co-treated with bisphenol F] results in decreased expression of GSPT1 mRNA (PMID 28628672)
- [INS protein co-treated with Dexamethasone co-treated with 1-Methyl-3-isobutylxanthine co-treated with Indomethacin co-treated with bisphenol F] results in increased expression of GSR mRNA (PMID 28628672)
- [INS protein co-treated with Dexamethasone co-treated with 1-Methyl-3-isobutylxanthine co-treated with Indomethacin co-treated with bisphenol F] results in decreased expression of GSTA2 mRNA (PMID 28628672)
- [INS protein co-treated with Dexamethasone co-treated with 1-Methyl-3-isobutylxanthine co-treated with Indomethacin co-treated with bisphenol F] results in increased expression of GSTM3 mRNA (PMID 28628672)
- [INS protein co-treated with Dexamethasone co-treated with 1-Methyl-3-isobutylxanthine co-treated with Indomethacin co-treated with bisphenol A] results in decreased expression of GSTO1 mRNA (PMID 28628672)
- [INS protein co-treated with Dexamethasone co-treated with 1-Methyl-3-isobutylxanthine co-treated with Indomethacin co-treated with bisphenol A] results in increased expression of GTF2A1 mRNA (PMID 28628672)
- [INS protein co-treated with Dexamethasone co-treated with 1-Methyl-3-isobutylxanthine co-treated with Indomethacin co-treated with bisphenol F] results in increased expression of GTF2E1 mRNA (PMID 28628672)
- [INS protein co-treated with Dexamethasone co-treated with 1-Methyl-3-isobutylxanthine co-treated with Indomethacin co-treated with bisphenol A] results in increased expression of GTF2H4 mRNA (PMID 28628672)
- [INS protein co-treated with Dexamethasone co-treated with 1-Methyl-3-isobutylxanthine co-treated with Indomethacin co-treated with bisphenol A] results in increased expression of GTF2IRD2 mRNA (PMID 28628672)
- [INS protein co-treated with Dexamethasone co-treated with 1-Methyl-3-isobutylxanthine co-treated with Indomethacin co-treated with bisphenol F] results in increased expression of GTF2IRD2 mRNA (PMID 28628672)
- [INS protein co-treated with Dexamethasone co-treated with 1-Methyl-3-isobutylxanthine co-treated with Indomethacin co-treated with bisphenol A] results in decreased expression of GTSE1 mRNA (PMID 28628672)
- [INS protein co-treated with Dexamethasone co-treated with 1-Methyl-3-isobutylxanthine co-treated with Indomethacin co-treated with bisphenol A] results in increased expression of GUCA2B mRNA (PMID 28628672)
- [INS protein co-treated with Dexamethasone co-treated with 1-Methyl-3-isobutylxanthine co-treated with Indomethacin co-treated with bisphenol S] results in increased expression of GUCA2B mRNA (PMID 28628672)
- [INS protein co-treated with Dexamethasone co-treated with 1-Methyl-3-isobutylxanthine co-treated with Indomethacin co-treated with bisphenol A] results in increased expression of GUCD1 mRNA (PMID 28628672)
- [INS protein co-treated with Dexamethasone co-treated with 1-Methyl-3-isobutylxanthine co-treated with Indomethacin co-treated with bisphenol F] results in increased expression of GUCD1 mRNA (PMID 28628672)
- [INS protein co-treated with Dexamethasone co-treated with 1-Methyl-3-isobutylxanthine co-treated with Indomethacin co-treated with bisphenol S] results in increased expression of GUCD1 mRNA (PMID 28628672)
- [INS protein co-treated with Dexamethasone co-treated with 1-Methyl-3-isobutylxanthine co-treated with Indomethacin co-treated with bisphenol A] results in increased expression of GUSB mRNA (PMID 28628672)
- [INS protein co-treated with Dexamethasone co-treated with 1-Methyl-3-isobutylxanthine co-treated with Indomethacin co-treated with bisphenol S] results in decreased expression of GUSBP11 mRNA (PMID 28628672)
- [INS protein co-treated with Dexamethasone co-treated with 1-Methyl-3-isobutylxanthine co-treated with Indomethacin co-treated with bisphenol S] results in decreased expression of GUSBP14 mRNA (PMID 28628672)
- [INS protein co-treated with Dexamethasone co-treated with 1-Methyl-3-isobutylxanthine co-treated with Indomethacin co-treated with bisphenol A] results in decreased expression of GUSBP2 mRNA (PMID 28628672)
- [INS protein co-treated with Dexamethasone co-treated with 1-Methyl-3-isobutylxanthine co-treated with Indomethacin co-treated with bisphenol F] results in decreased expression of GUSBP2 mRNA (PMID 28628672)
- [INS protein co-treated with Dexamethasone co-treated with 1-Methyl-3-isobutylxanthine co-treated with Indomethacin co-treated with bisphenol A] results in decreased expression of GUSBP4 mRNA (PMID 28628672)
- [INS protein co-treated with Dexamethasone co-treated with 1-Methyl-3-isobutylxanthine co-treated with Indomethacin co-treated with bisphenol F] results in decreased expression of GUSBP4 mRNA (PMID 28628672)
- [INS protein co-treated with Dexamethasone co-treated with 1-Methyl-3-isobutylxanthine co-treated with Indomethacin co-treated with bisphenol S] results in decreased expression of GUSBP4 mRNA (PMID 28628672)
- [INS protein co-treated with Dexamethasone co-treated with 1-Methyl-3-isobutylxanthine co-treated with Indomethacin co-treated with bisphenol S] results in decreased expression of GXYLT1 mRNA (PMID 28628672)
- [INS protein co-treated with Dexamethasone co-treated with 1-Methyl-3-isobutylxanthine co-treated with Indomethacin co-treated with bisphenol F] results in decreased expression of GYG1 mRNA (PMID 28628672)
- [INS protein co-treated with Dexamethasone co-treated with 1-Methyl-3-isobutylxanthine co-treated with Indomethacin] results in increased expression of GYG2 mRNA (PMID 28628672)
- [INS protein co-treated with Dexamethasone co-treated with 1-Methyl-3-isobutylxanthine co-treated with Indomethacin co-treated with bisphenol A] results in increased expression of H1-0 mRNA (PMID 28628672)
- [INS protein co-treated with Dexamethasone co-treated with 1-Methyl-3-isobutylxanthine co-treated with Indomethacin co-treated with bisphenol A] results in increased expression of H19 mRNA (PMID 28628672)
- [INS protein co-treated with Dexamethasone co-treated with 1-Methyl-3-isobutylxanthine co-treated with Indomethacin] results in increased expression of H19 mRNA (PMID 28628672)
- [INS protein co-treated with Dexamethasone co-treated with 1-Methyl-3-isobutylxanthine co-treated with Indomethacin co-treated with bisphenol F] results in decreased expression of H2AC1 mRNA (PMID 28628672)
- [INS protein co-treated with Dexamethasone co-treated with 1-Methyl-3-isobutylxanthine co-treated with Indomethacin co-treated with bisphenol A] results in increased expression of H2AC20 mRNA (PMID 28628672)
- [INS protein co-treated with Dexamethasone co-treated with 1-Methyl-3-isobutylxanthine co-treated with Indomethacin co-treated with bisphenol F] results in increased expression of H2AC20 mRNA (PMID 28628672)
- [INS protein co-treated with Dexamethasone co-treated with 1-Methyl-3-isobutylxanthine co-treated with Indomethacin co-treated with bisphenol F] results in increased expression of H2AZ2 mRNA (PMID 28628672)
- [INS protein co-treated with Dexamethasone co-treated with 1-Methyl-3-isobutylxanthine co-treated with Indomethacin co-treated with bisphenol A] results in increased expression of H2BC5 mRNA (PMID 28628672)
- [INS protein co-treated with Dexamethasone co-treated with 1-Methyl-3-isobutylxanthine co-treated with Indomethacin co-treated with bisphenol A] results in increased expression of H3-3A mRNA (PMID 28628672)
- [INS protein co-treated with Dexamethasone co-treated with 1-Methyl-3-isobutylxanthine co-treated with Indomethacin co-treated with bisphenol F] results in increased expression of H3-3A mRNA (PMID 28628672)
- [INS protein co-treated with Dexamethasone co-treated with 1-Methyl-3-isobutylxanthine co-treated with Indomethacin co-treated with bisphenol A] results in increased expression of H3C4 mRNA (PMID 28628672)
- [INS protein co-treated with Dexamethasone co-treated with 1-Methyl-3-isobutylxanthine co-treated with Indomethacin co-treated with bisphenol A] results in increased expression of H3C7 mRNA (PMID 28628672)
- [INS protein co-treated with Dexamethasone co-treated with 1-Methyl-3-isobutylxanthine co-treated with Indomethacin co-treated with bisphenol S] results in increased expression of H4C11 mRNA (PMID 28628672)
- [INS protein co-treated with Dexamethasone co-treated with 1-Methyl-3-isobutylxanthine co-treated with Indomethacin co-treated with bisphenol F] results in decreased expression of H4C12 mRNA (PMID 28628672)
- [INS protein co-treated with Dexamethasone co-treated with 1-Methyl-3-isobutylxanthine co-treated with Indomethacin co-treated with bisphenol A] results in increased expression of H4C15 mRNA (PMID 28628672)
